2-(2-amino-3-methoxyphenyl)-4H-1-benzopyran-4-one
Danio rerio, Comparative Toxicogenomics Database, MeSH C093973

Interactions in context:
- 2-(2-amino-3-methoxyphenyl)-4H-1-benzopyran-4-one inhibits the reaction [HRAS protein mutant form results in increased expression of DRE-MIR-21-2 mRNA] (PMID 30619488)
